Organism: Saccharomyces cerevisiae S288C
Source: YHTP2008, clusters from affinity purification and mass spectrometry

Subunits:
1. CPR1
2. HOS2
3. HOS4
4. HST1
5. SET3
6. SIF2
7. SNT1

Related known complex: Histone deacetylase complexes

Complex: High-throughput cluster 52